PLX 4720
Homo sapiens, Comparative Toxicogenomics Database, MeSH C528407

PLX 4720 results in decreased activity of protein:
- HSF1 (PMID 34170685)

Effects on cell and tissue processes:
- PLX 4720 results in decreased cell population proliferation, in Skin, Cell Line, Tumor (PMID 26984758)
- triphenyl(phenylethynyl)phosphonium promotes the reaction [PLX 4720 results in decreased cell population proliferation], in Skin, Cell Line, Tumor (PMID 26984758)
